Carbenicillin sodium
KEGG compound C13967
Also called: Carbenicillin disodium

## Properties
* Formula: C17H16N2O6S. 2Na
* Exact mass: 422.0524
* Mol weight: 422.36

## Comment
* Same as: D02190

## Cross-references
* CAS: 4800-94-6
* PubChem: 854208
* ChEBI: 34609
* NIKKAJI: J9.630J
